2-Oxo-4-phenylbutyric acid
KEGG compound C20327
Also called: 2-Oxo-4-phenylbutanoic acid; 2-Oxo-4-phenylbutanoate

## Properties
  Formula: C10H10O3
  Exact mass: 178.0630
  Mol weight: 178.18

## Reactions
  3-Benzylmalic acid + NAD+ <=> 2-Oxo-4-phenylbutyric acid + CO2 + NADH + H+ (R10502, EC 1.1.1.-)
  2-Oxo-4-phenylbutyric acid + L-Amino acid <=> L-Homophenylalanine + 2-Oxo acid (R10503, EC 2.6.1.-)

## Pathways
  Phenylalanine, tyrosine and tryptophan biosynthesis (map00400)
  Metabolic pathways (map01100)
  2-Oxocarboxylic acid metabolism (map01210)

## Cross-references
  CAS: 710-11-2
  PubChem: 163312065
  ChEBI: 181422
  PDB-CCD: Y9E[PDBj]
